References for The Human Metapneumovirus (HMPV) Viroporin (HMPV-Viroporin) Family (TC 1.A.90)
============================================================

Ito, K., K. Kidokoro, S. Katsuma, H. Sezutsu, K. Uchino, I. Kobayashi, T. Tamura, K. Yamamoto, K. Mita, T. Shimada, and K. Kadono-Okuda. (2018). A single amino acid substitution in the Bombyx-specific mucin-like membrane protein causes resistance to Bombyx mori densovirus. Sci Rep 8: 7430.
Masante, C., F. El Najjar, A. Chang, A. Jones, C.L. Moncman, and R.E. Dutch. (2014). The human metapneumovirus small hydrophobic protein has properties consistent with those of a viroporin and can modulate viral fusogenic activity. J. Virol. 88: 6423-6433.